Farnesyl diphosphate biosynthesis in Aspergillus fumigatus (strain ATCC MYA-4609 / CBS 101355 / FGSC A1100 / Af293) (Neosartorya fumigata)

Class: Isoprenoid biosynthesis

Sub-pathway: farnesyl diphosphate from geranyl diphosphate and isopentenyl diphosphate
Step 1 of 1: Farnesyl pyrophosphate synthase erg20, gene erg20, UniProt Q4WEB8, EC 2.5.1.10, 2.5.1.1
  isopentenyl diphosphate + dimethylallyl diphosphate => (2E)-geranyl diphosphate + diphosphate [RHEA:22408] PMID:16110826
  isopentenyl diphosphate + (2E)-geranyl diphosphate => (2E,6E)-farnesyl diphosphate + diphosphate [RHEA:19361] PMID:16110826
  Cofactors: Mg(2+)
  Function: Farnesyl pyrophosphate synthase; part of the second module of ergosterol biosynthesis pathway that includes the middle steps of the pathway (By similarity). Erg20 catalyzes the sequential condensation of isopentenyl pyrophosphate with dimethylallyl pyrophosphate, and then with the resultant geranylpyrophosphate to the ultimate product farnesyl pyrophosphate (By similarity). The second module is carried out in the vacuole and involves the formation of farnesyl diphosphate, which is also an important intermediate in the biosynthesis of ubiquinone, dolichol, heme and prenylated proteins. Activity by the mevalonate kinase erg12 (AFUA_4G07780) first converts mevalonate into 5-phosphomevalonate. 5-phosphomevalonate is then further converted to 5-diphosphomevalonate by the phosphomevalonate kinase erg8 (AFUA_5G10680). The diphosphomevalonate decarboxylase mvd1 (AFUA_4G07130) then produces isopentenyl diphosphate. The isopentenyl-diphosphate delta-isomerase idi1 (AFUA_6G11160) then catalyzes the 1,3-allylic rearrangement of the homoallylic substrate isopentenyl (IPP) to its highly electrophilic allylic isomer, dimethylallyl diphosphate (DMAPP). Finally the farnesyl diphosphate synthase erg20 (AFUA_5G02450) catalyzes the sequential condensation of isopentenyl pyrophosphate with dimethylallyl pyrophosphate, and then with the resultant geranylpyrophosphate to the ultimate product farnesyl pyrophosphate (Probable) (PubMed:16110826, PubMed:22106303).
  Evidence for the pathway: curator inference (PMID:16110826)
